Pathway figure: The signalling induced by salt stress and biotic stress (as induced by the Harpin elicitor) in grapevine
Paper: The jasmonate pathway mediates salt tolerance in grapevines. Ahmed Ismail, et al. J Exp Bot. 2012 Mar;63(5):2127-2139. PMC3295401, Fig. 9

Caption: Model for the signalling induced by salt stress and biotic stress (as induced by the Harpin elicitor) in grapevine. Csk, cytoskeleton; hrp, Harpin elicitor; hrpR, putative Harpin receptor; msc, putative mechanosensitive channel; ΔΨ, gradient in water potential between the apoplast and cytoplasm triggering salt signalling; 13-LOX, 13-lipoxygenase species triggering jasmonate synthesis by converting α-linoleic acid (αLA); JA, jasmonate-dependent signaling; A, a hypothetical factor required for the activation of defence and salt adaptive genes. For details refer to the Discussion. (This figure is available in colour at JXB online.)
